Transcriptome and metabolome analyses reveal new insights into chlorophyll, photosynthesis, metal ion and phenylpropanoids related pathways during sugarcane ratoon chlorosis
Transcriptome and metabolome analyses reveal new insights into chlorophyll, photosynthesis, metal ion and phenylpropanoids related pathways during sugarcane ratoon chlorosis. Ting Luo, et al. BMC Plant Biol. 2022;22:222. PMC9052583, F8

The diagram of the phenylpropanoid synthesis pathway. The names in light-type letters are metabolites compounds. The DEGs are exhibited in a bold-type letter upon the arrow. The fold change of DEGs and metabolites is shown in heatmap style. Square denotes DEGs, while the circle denotes the DEMs. Colour gradients from green to red represents the Log2FC of the genes or metabolites. PTAL, phenylalanine/tyrosine ammonia-lyase; C4H, trans-cinnamate 4-monooxygenase; C3H, 5-O-(4-coumaroyl)-D-quinate 3′-monooxygenase; COMT, caffeic acid 3-O-methyltransferase; 4CL, 4-coumarate--CoA ligase; HCT, shikimate O-hydroxycinnamoyltransferase; CCoAOMT, caffeoyl-CoA O-methyltransferase; CCR, cinnamoyl-CoA reductase; CAD, cinnamyl-alcohol dehydrogenase; POD, peroxidase; F5H, ferulate-5-hydroxylase; EC:1.14.13.14, trans-cinnamate 2-monooxygenase; EC:2.4.1.114, 2-coumarate O-beta-glucosyltransferase; BGLU, beta-glucosidase
